Reaction: Cold adapted KDO 2 lipid A (MNXM1093285) [side 1] = Periplasmic lipid A binding protein (MNXM148424) [side 1] + Cold adapted KDO(2)-lipid (A) (MNXM738728) [side 2]
Not balanced or not checked. Transport between compartments.
Compounds:
- Cold adapted KDO 2 lipid A (MNXM1093285; biggM:lipa_cold_LptA)
- Periplasmic lipid A binding protein (MNXM148424; biggM:LptA)
- Cold adapted KDO(2)-lipid (A) (MNXM738728; biggM:lipa_cold), C114H204N2O39P2, charge -4, SMILES CCCCCCC=CCCCCCCCC(=O)OC(CCCCCCCCCCC)CC(=O)NC1C(OCC2OC(OP(=O)([O-])O)C(NC(=O)CC(O)CCCCCCCCCCC)C(OC(=O)CC(O)CCCCCCCCCCC)C2O)OC(COC2(C(=O)[O-])CC(OC3(C(=O)[O-])CC(O)C(O)C(C(O)CO)O3)C(O)C(C(O)CO)O2)C(OP(=O)([O-])O)C1OC(=O)CC(CCCCCCCCCCC)OC(=O)CCCCCCCCCCCCC

The same reaction in each source database:
- BiGG: Cold adapted KDO(2)-lipid (A) [extracellular] + Periplasmic lipid A binding protein [periplasm] = Cold adapted KDO 2  lipid  A  C114H202N2O39P2 [periplasm]

Names: cold Lipid A transport via vector periplasm to extracellular

Source identifiers: BiGG CLIPAt2ex
MetaNetX MNXR155296
